Receptor: G3XA00
Organism: Mus musculus

Ligands in cell-cell communication lists:
- Calm1 (Calmodulin-1): listed by OmniPath ligrecextra; PMID 32196115, 15494036
- Gad1 (Glutamate decarboxylase 1): listed by OmniPath ligrecextra; stimulation; PMID 32196115, 1780024